Mrpl18: innate immunity interactions
Curated in InnateDB. Organism: Mus musculus.

Stat4 interacts with Mrpl18 (transcriptional regulation; Mrpl18 dna). chromatin immunoprecipitation array, CD4-positive helper T cell, PMID 19710469